MIR204 (microRNA 204)
Signalling relations curated in SPIKE. Organism: Homo sapiens.

- Downstream: MIR204 inhibits (-) CDC25B. Real-Time RT-PCR [Lee 2010, PMID 20369013]
- Downstream: MIR204 inhibits (-) ERF. Real-Time RT-PCR [Lee 2010, PMID 20369013]
- Downstream: MIR204 inhibits (-) AURKB. Real-Time RT-PCR [Lee 2010, PMID 20369013]
- Downstream: MIR204 inhibits (-) EFNB1. Real-Time RT-PCR [Lee 2010, PMID 20369013]
- Downstream: MIR204 inhibits (-) HOXB7. Real-Time RT-PCR [Lee 2010, PMID 20369013]
- Downstream: MIR204 inhibits (-) HMGA2. Real-Time RT-PCR [Lee 2010, PMID 20369013]
- Downstream: MIR204 inhibits (-) MMP9. Real-Time RT-PCR [Lee 2010, PMID 20369013]
- Downstream: MIR204 inhibits (-) MMP3. Real-Time RT-PCR [Lee 2010, PMID 20369013]
- Downstream: MIR204 inhibits (-) ATP2B1. Real-Time RT-PCR [Lee 2010, PMID 20369013]
- Downstream: MIR204 inhibits (-) FBN2. Real-Time RT-PCR [Lee 2010, PMID 20369013]
- Downstream: MIR204 inhibits (-) CDH11. Real-Time RT-PCR [Lee 2010, PMID 20369013]
- Downstream: MIR204 inhibits (-) CTSC. real time RT-PCR [Lee 2010, PMID 20369013]
- Downstream: MIR204 inhibits (-) SPARC. Real-Time RT-PCR [Lee 2010, PMID 20369013]
- Downstream: MIR204 inhibits (-) SOX4. Real-Time RT-PCR [Lee 2010, PMID 20369013]
- Downstream: MIR204 inhibits (-) ARPC1B. Real-Time RT-PCR [Lee 2010, PMID 20369013]
- Downstream: MIR204 inhibits (-) SPDEF. Luciferase activity assay [Findlay 2008, PMID 18922924]
- Downstream: MIR204 inhibits (-) ITGB4. Real-Time RT-PCR [Lee 2010, PMID 20369013]
- Downstream: MIR204 inhibits (-) BMP1. Real-Time RT-PCR [Lee 2010, PMID 20369013]